Organism: Pseudomonas aeruginosa PAO1
General function: regulation of transcription, DNA-templated
Specific function: protein binding, sequence-specific DNA binding transcription factor activity, DNA binding

Gene Ontology:
Function: protein binding; sequence-specific DNA binding transcription factor activity; DNA binding
Process: regulation of transcription, DNA-templated

Protein: probable transcriptional regulator (PA3921)